3-oxo-4-pregnene-20-carboxyl-CoA dehydrogenase beta subunit
KEGG ortholog K22822
Symbol: fadE29
EC: 1.3.99.-

Reactions catalysed:
  3-Oxopregnene-20-carboxyl-CoA + Acceptor <=> 3-Oxo-4,17-pregnadiene-20-carboxyl-CoA + Reduced acceptor (R13472)

Pathways:
  Steroid degradation (map00984)
  Microbial metabolism in diverse environments (map01120)

Genes in model organisms:
  Mycobacterium tuberculosis H37Rv: fadE29

Cross-references:
  COG: COG1960

References:
  Yang M et al. Unraveling Cholesterol Catabolism in Mycobacterium tuberculosis: ChsE4-ChsE5 alpha2beta2 Acyl-CoA Dehydrogenase Initiates beta-Oxidation of 3-Oxo-cholest-4-en-26-oyl CoA. ACS Infect Dis 1:110-125 (2015) PMID:26161441
